# PhnR2 regulon

Organism: Burkholderia sp. 383
Source: RegPrecise 3
Regulator type: Transcription factor
Size: 8 genes in 3 operons
Method: comparative genomics reconstruction; positions are relative to the first gene's start codon

Regulated operons:
- phnR2. Site: ACTGTTGACAAT at -93 (score 5). Genes: phnR2 (Bcep18194_A6499): 2-aminoethylphosphonate uptake and metabolism regulator, GntR family.
- Bcep18194_A6494-Bcep18194_A6495-Bcep18194_A6496-Bamb_3195-Bamb_3196. Site: ATTGTCAACAAC at -107 (score 4.9). Genes: Bcep18194_A6494: 2-aminoethylphosphonate ABC transporter, periplasmic component; Bcep18194_A6495: 2-aminoethylphosphonate ABC transporter, ATP-binding protein; Bcep18194_A6496: 2-aminoethylphosphonate ABC transporter, permease component; Bamb_3195 (Bcep18194_A6497): 2-aminoethylphosphonate:pyruvate aminotransferase (EC 2.6.1.37); Bamb_3196 (Bcep18194_A6498): FAD dependent oxidoreductase.
- phnA-Bamb_3193. Site: GTTGTTGACAAT at -113 (score 4.9). Genes: phnA (Bcep18194_A6493): Phosphonoacetate hydrolase (EC 3.11.1.2); Bamb_3193 (Bcep18194_A6492): NAD-dependent aldehyde dehydrogenases.

Biological process: 2-aminoethylphosphonate utilization
Effector: 2-aminoethylphosphonate
Regulator family: GntR/Others
Regulator locus tag: Bcep18194_A6499
Regulog: PhnR2 - Burkholderia
